1166: reactions of human microbiome metabolites

Source: MiMeDB, the Microbial Metabolites Database

Reactions (main precursor => main product):
Adenosine triphosphate => Adenosine monophosphate; enzyme: Acetyl Coenzyme A Synthase (Propionate); type: propanoate metabolism, among them Achromobacter xylosoxidans, Bordetella hinzii, Brevibacterium casei, Brevibacterium linens, Citrobacter amalonaticus, Citrobacter freundii, testosteroni, Delftia acidovorans, Escherichia albertii, Escherichia fergusonii, Grimontia hollisae, Methyloversatilis universalis, Paenibacillus graminis, Pseudomonas monteilii, Pseudomonas nitroreducens, Pseudomonas putida, Stenotrophomonas maltophilia, Stenotrophomonas rhizophila, Sulfolobus solfataricus, Vibrio fluvialis, Vibrio furnissii, Vibrio mimicus, Vibrio parahaemolyticus, Kluyvera ascorbata; source VMH
Adenosine => Inosine; enzyme: Adenosine Deaminase; type: purine catabolism, among them Achromobacter xylosoxidans, Acinetobacter baumannii, Acinetobacter pittii, Acinetobacter haemolyticus, Acinetobacter johnsonii, Acinetobacter junii, Acinetobacter lwoffii, Acinetobacter radioresistens, Schaalia cardiffensis, Actinomyces naeslundii, Schaalia odontolytica, Actinomyces oris, Schaalia turicensis, Actinomyces urogenitalis, Aeromonas caviae, Aeromonas hydrophila, Aeromonas jandaei, Aeromonas media, Aeromonas veronii, Agrobacterium tumefaciens, Alcaligenes faecalis, Anaerotruncus colihominis, Arcanobacterium haemolyticum, Arthrobacter castelli, Atopobium parvulum, Cytobacillus firmus, Bacteroides fragilis, Bacteroides vulgatus, Bifidobacterium angulatum, Bifidobacterium animalis, Bifidobacterium dentium, Bifidobacterium longum, Bifidobacterium mongoliense, Bifidobacterium pseudolongum, Bifidobacterium ruminantium, Bifidobacterium scardovii, Blautia hansenii, Blautia producta, Bordetella hinzii, Brachybacterium paraconglomeratum, Bradyrhizobium elkanii, Brevibacterium casei, Brevibacterium linens, Brevibacterium ravenspurgense, Brevundimonas bacteroides, Brevundimonas diminuta, Bulleidia extructa, Burkholderia cepacia, Burkholderiales bacterium 1_1_47, Butyricicoccus pullicaecorum, Butyrivibrio crossotus, Butyrivibrio fibrisolvens, Campylobacter lari, Cedecea davisae, Clostridium lentocellum, Cellulosimicrobium cellulans, Cetobacterium somerae, Citrobacter amalonaticus, Citrobacter freundii, Citrobacter koseri, Citrobacter portucalensis, Citrobacter youngae, Clostridiales bacterium 1_7_47FAA, acetobutylicum, Paraclostridium bifermentans, Clostridium botulinum, Clostridium butyricum, Enterocloster citroniae, Clostridium difficile, Clostridioides difficile, Terrisporobacter glycolicus, Hungatella hathewayi, Peptacetobacter hiranonis, Lacrimispora indolis, Clostridium methoxybenzovorans, Tyzzerella nexilis, Clostridium perfringens, Clostridium saccharogumia, Clostridium sartagoforme, Clostridium scindens, Paeniclostridium sordellii, Clostridium sp. M62/1, Clostridium sp. 7_2_43FAA, Clostridium sporogenes, Clostridium tyrobutyricum, testosteroni, Corynebacterium amycolatum, Corynebacterium aurimucosum, Corynebacterium durum, Corynebacterium kroppenstedtii5, Corynebacterium propinquum, Corynebacterium striatum, Corynebacterium tuberculostearicum, Cronobacter sakazakii, Curtobacterium flaccumfaciens, Delftia acidovorans, Dermacoccus nishinomiyaensis, Dietzia cinnamea, Dorea formicigenerans, Dorea longicatena, Edwardsiella tarda, Klebsiella aerogenes, Enterobacter asburiae, Enterobacter cancerogenus, Enterobacter cloacae, Enterobacter hormaechei, Enterobacteriaceae bacterium 9_2_54FAA, Enterococcus caccae, Enterococcus casseliflavus, Enterococcus cecorum, Enterococcus faecalis, Enterococcus gallinarum, Erysipelotrichaceae bacterium 5_2_54FAA, Escherichia albertii, Escherichia coli, Escherichia fergusonii, Atlantibacter hermannii, Escherichia sp. 4_1_40B, Eubacterium eligens ATCC 27750, Eubacterium rectale, Gordonia rubripertincta, Gordonia terrae, Grimontia hollisae, Hafnia alvei, Klebsiella pneumoniae, Holdemania filiformis, Kandleria vitulina, Klebsiella michiganensis, Klebsiella variicola, Kocuria palustris, Kocuria rhizophila, Kytococcus sedentarius, Lactobacillus acidophilus, Lactobacillus amylolyticus; source VMH
S-Adenosylmethionine => S-Adenosylmethioninamine; enzyme: Adenosylmethionine Decarboxylase; type: arginine and proline metabolism, among them Achromobacter xylosoxidans, Bacillus cereus, Bacillus megaterium, Citrobacter koseri, Clostridium difficile, Clostridioides difficile, Clostridium perfringens, testosteroni, Cronobacter sakazakii, Delftia acidovorans, Klebsiella aerogenes, Enterobacter asburiae, Enterobacter cloacae, Escherichia coli, Escherichia fergusonii, Klebsiella michiganensis, Klebsiella pneumoniae, Leptotrichia buccalis, Pseudomonas aeruginosa, Salmonella enterica, Serratia liquefaciens, Shigella dysenteriae, Shigella flexneri, Shigella sonnei, Yersinia enterocolitica, pseudotuberculosis, Clostridium saccharoperbutylacetonicum; source KEGG; VMH
3-Aminopropionaldehyde => beta-Alanine; enzyme: Beta-Aminopropion Aldehyde:NAD+ Oxidoreductase; type: beta-alanine metabolism, among them Achromobacter xylosoxidans, Acinetobacter baumannii, Acinetobacter pittii, Acinetobacter haemolyticus, Acinetobacter johnsonii, Acinetobacter lwoffii, Acinetobacter radioresistens, Actinobacillus pleuropneumoniae, Aerococcus viridans, Aeromonas caviae, Aeromonas hydrophila, Aeromonas jandaei, Aeromonas media, Aeromonas veronii, Afipia birgiae, Agrobacterium tumefaciens, Alcaligenes faecalis, Alistipes indistinctus, Alistipes shahii, Anaerococcus prevotii, Anaerococcus vaginalis, Aneurinibacillus aneurinilyticus, Arcobacter butzleri, Arthrobacter castelli, Bacillus altitudinis, amyloliquefaciens, Bacillus amyloliquefaciens, Bacillus atrophaeus, Bacillus clausii, Bacillus endophyticus, Cytobacillus firmus, Bacillus flexus, Bacillus fordii, Bacillus halodurans, Bacillus infantis, Bacillus licheniformis, Bacillus megaterium, Bacillus mojavensis, Bacillus nealsonii, Bacillus pumilus, Bacillus sonorensis, Bacillus subtilis, Bacillus thermoamylovorans, Bacillus thuringiensis, Bacillus timonensis, Bacillus vallismortis, Bifidobacterium boum, Bifidobacterium mongoliense, Bifidobacterium scardovii, Bifidobacterium thermacidophilum, Bifidobacterium thermophilum, Candidatus Blastococcus massiliensis, Blautia obeum, Blautia wexlerae, Bordetella hinzii, Brachybacterium paraconglomeratum, Brachyspira pilosicoli, Bradyrhizobium elkanii, Bradyrhizobium japonicum, Brevibacillus agri, Brevibacillus borstelensis, Brevibacillus brevis, Brevibacterium casei, Brevibacterium linens, Brevibacterium ravenspurgense, Brevundimonas bacteroides, Brevundimonas diminuta, Brochothrix thermosphacta, Burkholderia cepacia, Butyricimonas synergistica, Butyricimonas virosa, Campylobacter fetus, Cedecea davisae, Clostridium lentocellum, Cellulosimicrobium cellulans, Cetobacterium somerae, Citrobacter amalonaticus, Citrobacter freundii, Cloacibacillus evryensis, beijerinckii, Paraclostridium bifermentans, Clostridium botulinum, Clostridium cadaveris, Clostridium celatum, Ruminiclostridium cellobioparum, Hungateiclostridium clariflavum, Terrisporobacter glycolicus, Clostridium innocuum, Clostridium paraputrificum, Clostridium perfringens, Clostridium saccharogumia, Clostridium sartagoforme, Paeniclostridium sordellii, Clostridium sporosphaeroides, Clostridium sticklandii, Clostridium viride, testosteroni, Coprococcus catus, Corynebacterium ammoniagenes, Corynebacterium amycolatum, Corynebacterium aurimucosum, Corynebacterium durum, Corynebacterium kroppenstedtii5, Corynebacterium propinquum, Corynebacterium striatum, Corynebacterium tuberculostearicum, Corynebacterium ulcerans, Corynebacterium ureicelerivorans, Cronobacter sakazakii, Curtobacterium flaccumfaciens, Delftia acidovorans, Dermacoccus nishinomiyaensis, Desulfovibrio desulfuricans, Dialister succinatiphilus, Dietzia cinnamea, Dorea formicigenerans, Dyadobacter beijingensis, Dyadobacter fermentans, Dysgonomonas gadei, Eggerthia catenaformis, Eikenella corrodens, Klebsiella aerogenes, Enterobacter asburiae, Enterobacter cloacae, Enterobacter hormaechei, Enterococcus avium, Atlantibacter hermannii, Eubacterium brachy, Eubacterium eligens ATCC 27750, Eubacterium saphenum, Eubacterium sulci, Exiguobacterium aurantiacum, Filifactor alocis, Finegoldia magna, Flavonifractor plautii, Gemella haemolysans, Gemella morbillorum, Gemella sanguinis, Geobacillus stearothermophilus, Geobacillus vulcani, Gordonia rubripertincta, Gordonia terrae, Grimontia hollisae, Haemophilus sputorum, Hafnia alvei, Klebsiella pneumoniae, Halococcus morrhuae, Kandleria vitulina, Kingella oralis, Klebsiella michiganensis, Kocuria palustris, Kocuria rhizophila, Kytococcus sedentarius, Leuconostoc gelidum, Lysinibacillus fusiformis, Lysinibacillus sphaericus, Mesorhizobium japonicum, Methanobrevibacter ruminantium, Methanomassiliicoccus luminyensis; source VMH
beta-Carotene => Retinal; enzyme: Beta-Carotene Dioxygenase; type: vitamin a metabolism; source KEGG; VMH